Reaction: PMF [side 1] + 3'-CMP [side 1] = PMF [side 2] + 3'-CMP [side 2]
Mass and charge balanced. Transport between compartments.

The same reaction in each source database:
- BiGG: H+ [cytosol] + 3  CMP C9H12N3O8P [cytosol] = 3  CMP C9H12N3O8P [extracellular] + H+ [extracellular]
- ModelSEED: H+ [outside] + 3'-CMP [outside] = H+ [inside] + 3'-CMP [inside]

Names: 3 CMP transport in via proton symport; 3'-CMP transport in via proton symport; 3CMPt6

Source identifiers: BiGG 3CMPt6, ModelSEED rxn05477
MetaNetX MNXR94860
